Category: Steroid responsive tissues (prostate)
Organism: Homo sapiens
Source: UniProt tissue, tissue

Members (2):
- SCGB1D2, SCGB2A1